Reaction: CMP + a sialyl-Tn antigen + H(+) = CMP-N-acetyl-beta-neuraminate + a Tn antigen
Mass and charge balanced.

The same reaction in each source database:
- MetaCyc: CMP-N-acetyl-beta-neuraminate + a Tn antigen => a sialyl-Tn antigen + CMP + H+

Names: alpha-N-acetylgalactosaminide alpha-2,6-sialyltransferase
EC numbers: 2.4.3.3 (alpha-N-acetylgalactosaminide alpha-2,6-sialyltransferase)
Source identifiers: MetaCyc RXN-18288
MetaNetX MNXR121570
